A biochemical reaction

[Equation]
Taxa-4(20),11(12)-dien-5alpha-yl acetate + [Reduced NADPH---hemoprotein reductase] + Oxygen <=> 5,20-Epoxytaxa-11-en-4alpha-yl acetate + [Oxidized NADPH---hemoprotein reductase] + H2O

[Compounds]
* H2O (C00001, H2O)
* Oxygen (C00007, O2)
* [Reduced NADPH---hemoprotein reductase] (C03024)
* [Oxidized NADPH---hemoprotein reductase] (C03161)
* Taxa-4(20),11(12)-dien-5alpha-yl acetate (C11896, C22H34O2)
* 5,20-Epoxytaxa-11-en-4alpha-yl acetate (C23033, C22H34O3)

[Pathways]
* Diterpenoid biosynthesis (map00904)
* Metabolic pathways (map01100)
* Biosynthesis of secondary metabolites (map01110)

The reaction described above: taxa-4(20),11-dien-5alpha-yl acetate,[reduced NADPH---hemoprotein reductase]:oxygen oxidoreductase (oxetane ring forming)
KEGG reaction R13493

[Enzymes]
* taxane oxetanase 1 (EC 1.14.14.191)
